# penicillin-binding protein 1A (Penicillin-binding protein 1A, mrcA, UniProt P02918)

Organism: Escherichia coli K-12
EC: 2.4.2.-; 3.4.-.-
Copies in the complex: 2

## Function
Involved in catalytic activity. Cell wall formation. Synthesis of cross-linked peptidoglycan from the lipid intermediates. The enzyme has a penicillin-insensitive transglycosylase N-terminal domain (formation of linear glycan strands) and a penicillin-sensitive transpeptidase C-terminal domain (cross-linking of the peptide subunits).

## Reactions catalysed
2 ditrans,octacis-undecaprenyldiphospho-N-acetyl-(N-acetylglucosaminyl)muramoyl-L-alanyl-γ-D-glutamyl-meso-2,6-diaminopimeloyl-D-alanyl-D-alanine => Undecaprenyl diphosphate + Hydrogen Ion +  a peptidoglycan dimer (meso-diaminopimelate containing)
 a peptidoglycan dimer (meso-diaminopimelate containing) => D-Alanine + a peptidoglycan with D,D cross-links (meso-diaminopimelate containing)
2 Undecaprenyl-diphospho-N-acetylmuramoyl-(N-acetylglucosamine)-L-alanyl-D-glutaminyl-meso-2,6-diaminopimeloyl-D-alanyl-D-alanine =>  a peptidoglycan dimer (meso-diaminopimelate containing) + Undecaprenyl diphosphate + Hydrogen Ion